Reaction: oleanolate (MNXM20060) + a reduced flavin (MNXM728238) + O2 (MNXM735438) = an oxidized flavin (MNXM729100) + cochalate (MNXM745647) + H2O (WATER)
Not balanced or not checked.
Compounds:
- oleanolate (MNXM20060; chebi:82828), C30H47O3, charge -1, SMILES CC1(C)CC[C@]2(C(=O)[O-])CC[C@]3(C)C(=CC[C@@H]4[C@@]5(C)CC[C@H](O)C(C)(C)[C@@H]5CC[C@]43C)[C@@H]2C1
- a reduced flavin (MNXM728238; chebi:62787), C12H11N4O2*, charge 0, SMILES [*]N1C2=CC(C)=C(C)C=C2NC2=C1NC(=O)NC2=O
- O2 (MNXM735438; chebi:15379), O2, charge 0, SMILES O=O
- an oxidized flavin (MNXM729100; chebi:60531), C12H8N4O2*, charge -1, SMILES [*]N1C2=CC(C)=C(C)C=C2N=C2C(=O)[N-]C(=O)N=C21
- cochalate (MNXM745647; chebi:138946), C30H47O4, charge -1, SMILES CC1(C)CC[C@]2(C(=O)[O-])[C@@H](O)C[C@]3(C)C(=CC[C@@H]4[C@@]5(C)CC[C@H](O)C(C)(C)[C@@H]5CC[C@]43C)[C@@H]2C1
- H2O (WATER; mnx:WATER), H2O, charge 0, SMILES [H]O[H]

The same reaction in each source database:
- MetaCyc: oleanolate + a reduced [NADPH-hemoprotein reductase] + dioxygen => cochalate + an oxidized [NADPH-hemoprotein reductase] + H2O

Names: beta-amyrin 16beta-monooxygenase
EC numbers: 1.14.14.63 (beta-amyrin 16beta-monooxygenase)
Source identifiers: MetaCyc RXN-18883
MetaNetX MNXR164120
